Nrarp (MGI:MGI:1914372)
Organism: Mus musculus
Type: Gene Ontology causal activity model

Annotated activities:
- Nrarp acts causally upstream of or within sprouting angiogenesis [mutant phenotype: PMID 19154719]
- Nrarp acts causally upstream of or within negative regulation of transcription by RNA polymerase II [genetic interaction: PMID 12794108]
- Nrarp acts causally upstream of or within negative regulation of Notch signaling pathway [mutant phenotype, sequence orthology: GO_REF:0000008, PMID 21998026]
- Nrarp acts causally upstream of or within somite rostral/caudal axis specification [mutant phenotype: PMID 21998026]
- Nrarp acts causally upstream of or within branching involved in blood vessel morphogenesis [sequence similarity: GO_REF:0000008]
- Nrarp acts causally upstream of or within positive regulation of endothelial cell proliferation [mutant phenotype: PMID 19154719]
- Nrarp acts causally upstream of or within blood vessel endothelial cell proliferation involved in sprouting angiogenesis (occurs in retina blood vessel; acts on population of blood vessel endothelial cell) [mutant phenotype: PMID 19154719]
- Nrarp acts causally upstream of or within positive regulation of canonical Wnt signaling pathway [sequence orthology: GO_REF:0000008]
- Nrarp acts causally upstream of or within negative regulation of T cell differentiation (occurs in bone marrow) [direct assay: PMID 12794108]
- Nrarp acts causally upstream of or within branching involved in blood vessel morphogenesis (occurs in retina blood vessel) [mutant phenotype: PMID 19154719]
- Nrarp acts causally upstream of or within regulation of cell-cell adhesion [sequence similarity: PMID 19154719]
- Nrarp acts causally upstream of or within negative regulation of Notch signaling pathway (part of somitogenesis) [mutant phenotype: PMID 21795391]
Other statements:
- Nrarp has no recorded location [no data found: GO_REF:0000015]